Cysteine and methionine metabolism in Corynebacterium striatum
Subsystem of iCstr1197FB23 (BioModels MODEL2304270003), a genome-scale metabolic model of Corynebacterium striatum. It holds 22 reactions and 22 genes.

1. Aspartate kinase (ASPK), EC 2.7.2.4
   L-Aspartate + ATP <-> 4-Phospho-L-aspartate + ADP  (default)
   Genes: I6J27_02055

2. Aspartate-semialdehyde dehydrogenase (ASAD), EC 1.2.1.11
   L-Aspartate 4-semialdehyde + NADP+ + Phosphate <-> 4-Phospho-L-aspartate + H+ + NADPH  (default)
   Genes: I6J27_02050

3. Homoserine dehydrogenase (NADPH) (HSDy), EC 1.1.1.3
   L-Homoserine + NADP+ <-> L-Aspartate 4-semialdehyde + H+ + NADPH  (default)
   Genes: I6J27_10800

4. Homoserine O trans acetylase (HSERTA), EC 2.3.1.31
   Acetyl-CoA + L-Homoserine -> O Acetyl L homoserine + CoA  (default)
   Genes: I6J27_13580

5. O acetylhomoserine  thiol  lyase (AHSERL2), EC 2.5.1.49
   O Acetyl L homoserine + Hydrogen sulfide -> Acetate + L-Homocysteine  (default)
   Genes: I6J27_13575

6. Homocysteine S-methyltransferase (HCYSMT), EC 2.1.1.10
   S-Adenosyl-L-methionine + L-Homocysteine -> S-Adenosyl-L-homocysteine + H+ + L-Methionine  (default)
   Genes: I6J27_07325 or I6J27_13070

7. S-adenosylhomocysteine nucleosidase (AHCYSNS), EC 3.2.2.9
   S-Adenosyl-L-homocysteine + H2O -> Adenine + S-Ribosyl-L-homocysteine  (default)
   Genes: I6J27_04530

8. S-ribosylhomocysteine cleavage enzyme (RHCCE), EC 4.4.1.21
   S-Ribosyl-L-homocysteine -> 4,5-dihydroxy-2,3-pentanedione + L-Homocysteine  (default)
   Genes: I6J27_01175

9. Methionine synthase (METS), EC 2.1.1.13
   5-Methyltetrahydrofolate + L-Homocysteine -> L-Methionine + 5,6,7,8-Tetrahydrofolate  (default)
   Genes: I6J27_03135

10. Methionine adenosyltransferase (METAT), EC 2.5.1.6
   ATP + H2O + L-Methionine -> S-Adenosyl-L-methionine + Phosphate + Diphosphate  (default)
   Genes: I6J27_09935

11. 5 methyltetrahydropteroyltriglutamate homocysteine S methyltransferase (MHPGLUT), EC 2.1.1.14
   L-Homocysteine + 5 Methyltetrahydropteroyltri L glutamate C25H36N8O12 -> Tetrahydropteroyltri L glutamate C24H34N8O12 + L-Methionine  (default)
   Genes: I6J27_03135

12. O succinylhomoserine lyase  H2S (SHSL2), EC 2.5.1.-, 2.5.1.48
   Hydrogen sulfide + O-Succinyl-L-homoserine <-> L-Homocysteine + Succinate  (default)

13. Homoserine O-succinyltransferase (HSST), EC 2.3.1.46
   L-Homoserine + Succinyl-CoA -> CoA + O-Succinyl-L-homoserine  (default)

14. O-succinylhomoserine lyase (L-cysteine) (SHSL1), EC 2.5.1.48
   L-Cysteine + O-Succinyl-L-homoserine -> L-Cystathionine + H+ + Succinate  (default)
   Genes: I6J27_05835

15. Cystathionine b-lyase (CYSTL), EC 4.4.1.8
   L-Cystathionine + H2O -> L-Homocysteine + Ammonium + Pyruvate  (default)
   Genes: I6J27_06505

16. O succinylhomoserine lyase  elimination   reversible (SHSL4r), EC 2.5.1.48, 4.2.99.9
   H2O + O-Succinyl-L-homoserine -> 2-Oxobutanoate + H+ + Ammonium + Succinate  (default)
   Genes: I6J27_05835

17. L-methionine-S-oxide reductase (METSOXR1), EC 1.8.4.13, 1.8.4.14
   L-Methionine Sulfoxide + Reduced thioredoxin -> H2O + L-Methionine + Oxidized thioredoxin  (default)
   Genes: I6J27_03315 or I6J27_03920 or I6J27_04050 or (I6J27_03315 and I6J27_04050) or (I6J27_03920 and I6J27_04050)

18. Phosphoglycerate dehydrogenase (PGCD), EC 1.1.1.95
   3-Phospho-D-glycerate + NAD+ -> 3-Phosphohydroxypyruvate + H+ + NADH  (default)
   Genes: I6J27_10275 or I6J27_06305

19. Phosphoserine transaminase (PSERT), EC 2.6.1.52
   3-Phosphohydroxypyruvate + L-Glutamate -> 2-Oxoglutarate + O-Phospho-L-serine  (default)
   Genes: I6J27_12175

20. Cysteine transaminase (CYSTA), EC 2.6.1.1, 2.6.1.3
   2-Oxoglutarate + L-Cysteine -> L-Glutamate + Mercaptopyruvate  (default)
   Genes: I6J27_12850

21. Serine O-acetyltransferase (SERAT), EC 2.3.1.30
   Acetyl-CoA + L-Serine <-> O-Acetyl-L-serine + CoA  (default)
   Genes: I6J27_05395

22. Cysteine synthase (CYSS), EC 2.5.1.47, 2.5.1.65
   O-Acetyl-L-serine + Hydrogen sulfide -> Acetate + L-Cysteine  (default)
   Genes: I6J27_05400

Genes: I6J27_04530, I6J27_13575, I6J27_02050, I6J27_02055, I6J27_05400, I6J27_12850, I6J27_06505, I6J27_07325, I6J27_13070, I6J27_10800, I6J27_13580, I6J27_09935, I6J27_03135, I6J27_03315, I6J27_03920, I6J27_04050, I6J27_10275, I6J27_06305, I6J27_12175, I6J27_01175, I6J27_05395, I6J27_05835